A biochemical reaction

## Equation
L-Leucyl-tRNA + L-Phenylalanyl-tRNA(Phe) <=> tRNA(Leu) + tRNA(Phe) + Cyclo(L-leucyl-L-phenylalanyl)

## Compounds
* tRNA(Leu) (C01645)
* tRNA(Phe) (C01648)
* L-Leucyl-tRNA (C02047, C21H32N6O11PR(C5H8O6PR)n)
* L-Phenylalanyl-tRNA(Phe) (C03511, C19H26NO11PR2(C5H8O6PR)n)
* Cyclo(L-leucyl-L-phenylalanyl) (C20519, C15H20N2O2)

## Substrate-product pairs
* tRNA(Leu) / L-Leucyl-tRNA (RC00055)
* tRNA(Phe) / L-Phenylalanyl-tRNA(Phe) (RC00055)

The reaction described above: L-leucyl-tRNALeu:L-phenylalanyl-tRNAPhe leucyltransferase (cyclizing)
KEGG reaction R10334

## Enzymes
* cyclo(L-leucyl-L-phenylalanyl) synthase (EC 2.3.2.20)

## Cross-references
* RHEA: 50943
